CCL2: innate immunity interactions
Curated in InnateDB. Organism: Homo sapiens.

CCBP2 interacts with CCL2 (physical association). competition binding, ovary cell line, PMID 9405404
CCL2 interacts with BCL6 (physical association; CCL2 dna). chromatin immunoprecipitation assay, epithelial cell of lung, lung adenocarcinoma cell line, PMID 21801248
CCL2 interacts with CCL11 (physical association). mass spectrometry studies of complexes, PMID 16803905
CCL2 interacts with CCL13 (physical association). mass spectrometry studies of complexes, PMID 16803905
CCL2 interacts with CCL8 (physical association). mass spectrometry studies of complexes, PMID 16803905; nuclear magnetic resonance, PMID 16803905
CCL2 interacts with CCR1 (physical association). competition binding, kidney cell line, PMID 9115216; biochemical, PMID 9115216
CCL2 interacts with CCR5 (physical association). biochemical, PMID 10477718; competition binding, epithelial cell, ovary, PMID 10477718
CCL2 interacts with CCRL1 (physical association). biochemical, PMID 10734104; competition binding, precursor B cell, PMID 10734104
CCL2 interacts with Ccbp2 (physical association). competition binding, ovary cell line, PMID 9139699
CCL2 interacts with DARC (physical association). competition binding, lymphocyte, chronic myeloid leukemia cell, PMID 8132497
CCL2 interacts with Darc (physical association). competition binding, endothelial cell line, PMID 13679391
CCL2 interacts with Fos (physical association). electrophoretic mobility supershift assay, macrophage, ascites, PMID 14752027
CCL2 interacts with Jun (physical association). electrophoretic mobility supershift assay, macrophage, ascites, PMID 14752027
CCL2 interacts with Junb (physical association). electrophoretic mobility supershift assay, macrophage, ascites, PMID 14752027
CCL2 interacts with NR3C1 (physical association; CCL2 dna). anti bait coimmunoprecipitation, epithelial cell, bronchial epithelial cell line, PMID 21148795
CCL2 interacts with RELA (physical association). electrophoretic mobility supershift assay, epithelial cell, cornea, PMID 15223809; chromatin immunoprecipitation assays, epithelial cell, cornea, PMID 15223809; unspecified method, PMID 10644332; unspecified method, PMID 9388261; chromatin immunoprecipitation assay, dendritic cell, peripheral blood mononuclear cell, PMID 24135266; chromatin immunoprecipitation assay, epithelial cell, colorectal cancer cell line, PMID 24634218
CCL2 interacts with RELA (physical association; CCL2 dna). electrophoretic mobility supershift assay, epithelial cell, cornea, PMID 15223809; chromatin immunoprecipitation assays, epithelial cell, cornea, PMID 15223809; unspecified method, PMID 10644332; unspecified method, PMID 9388261; chromatin immunoprecipitation assay, dendritic cell, peripheral blood mononuclear cell, PMID 24135266; chromatin immunoprecipitation assay, epithelial cell, colorectal cancer cell line, PMID 24634218
CCL2 interacts with STAT1 (physical association; CCL2 dna). unspecified method, PMID 9759897; electrophoretic mobility supershift assay, macrophage, peripheral blood, PMID 11022002; chromatin immunoprecipitation assays, monocyte, histiocytic lymphoma cell, PMID 17255531
CCL2 interacts with STAT6 (physical association; CCL2 dna). chromatin immunoprecipitation assay, epithelial cell of lung, lung adenocarcinoma cell line, PMID 21801248
CCL2 physically associates with CCL2 (physical association). mass spectrometry studies of complexes, PMID 16803905; nuclear magnetic resonance, PMID 16803905; anti tag coimmunoprecipitation, PMID 7651403; nuclear magnetic resonance, PMID 8639605
CCR2 interacts with CCL2 (physical association; CCL2 dna). competition binding, epithelial cell, kidney cell line, PMID 7759884; competition binding, kidney cell line, PMID 15629146; competition binding, kidney cell line, PMID 11310855; competition binding, fibroblast, lung, PMID 9837883; competition binding, kidney cell line, PMID 9287323; competition binding, kidney cell line, PMID 8530354; competition binding, kidney cell line, PMID 9115216; biochemical, PMID 11470772; biochemical, PMID 9312096; experimental interaction detection, PMID 10488147; experimental interaction detection, PMID 9169459; experimental interaction detection, PMID 8530354; biochemical, PMID 10770925; biochemical, PMID 9115216; biochemical, PMID 9336350
CCR2 physically interacts with CCL2 (physical interaction; CCL2 dna). competition binding, fibroblast, lung, PMID 10529171
CCR3 interacts with CCL2 (physical association). competition binding, eosinophil, acute myeloid leukemia cell line, PMID 8642344
CCR5 physically interacts with CCL2 (physical interaction). competition binding, ovary cell line, PMID 10477718
Cleavage reaction involving MMP12 and CCL2 (protein cleavage; MMP12 as enzyme, CCL2 as enzyme target). protease assay, PMID 18660381
Complex of 3 interactors (physical association; CCL2 dna). electrophoretic mobility supershift assay, endothelial cell, umbilical vein endothelial cell line, PMID 17167270
KLF6 interacts with CCL2 (physical association; CCL2 dna). chromatin immunoprecipitation assay, epithelial cell, colorectal cancer cell line, PMID 24634218
NFKB1 interacts with CCL2 (physical association). chromatin immunoprecipitation assays, epithelial cell, cornea, PMID 15223809
VCAN interacts with CCL2 (physical association). solid phase assay, PMID 11083865